Pathway: tetrahydrofolate interconversion
Organism: Streptococcus pneumoniae serotype 2 (strain D39 / NCTC 7466)

Class: One-carbon metabolism

Member: Formate--tetrahydrofolate ligase, gene fhs (SPD_1087), UniProt Q04K90, EC 6.3.4.3
  (6S)-5,6,7,8-tetrahydrofolate + formate + ATP = (6R)-10-formyltetrahydrofolate + ADP + phosphate [RHEA:20221]
  Evidence for the pathway: by sequence model
Member: Bifunctional protein FolD, gene folD (SPD_0721), UniProt Q04L84, EC 1.5.1.5, 3.5.4.9
  (6R)-5,10-methylene-5,6,7,8-tetrahydrofolate + NADP(+) = (6R)-5,10-methenyltetrahydrofolate + NADPH [RHEA:22812]
  (6R)-5,10-methenyltetrahydrofolate + H2O = (6R)-10-formyltetrahydrofolate + H(+) [RHEA:23700]
  Function: Catalyzes the oxidation of 5,10-methylenetetrahydrofolate to 5,10-methenyltetrahydrofolate and then the hydrolysis of 5,10-methenyltetrahydrofolate to 10-formyltetrahydrofolate.
  Evidence for the pathway: by sequence model
Member: Serine hydroxymethyltransferase, gene glyA (SPD_0910), UniProt Q04KR0, EC 2.1.2.1
  (6R)-5,10-methylene-5,6,7,8-tetrahydrofolate + glycine + H2O = (6S)-5,6,7,8-tetrahydrofolate + L-serine [RHEA:15481]
  Cofactors: pyridoxal 5'-phosphate
  Location: Cytoplasm
  Function: Catalyzes the reversible interconversion of serine and glycine with tetrahydrofolate (THF) serving as the one-carbon carrier. This reaction serves as the major source of one-carbon groups required for the biosynthesis of purines, thymidylate, methionine, and other important biomolecules. Also exhibits THF-independent aldolase activity toward beta-hydroxyamino acids, producing glycine and aldehydes, via a retro-aldol mechanism.
  Evidence for the pathway: by sequence model
